Reaction: glycine + 3-hydroxypyruvate = glyoxylate + L-serine
Mass and charge balanced.
Compounds:
- glycine (MNXM29; chebi:57305), C2H5NO2, charge 0, SMILES [NH3+]CC(=O)[O-]
- 3-hydroxypyruvate (MNXM392; chebi:17180), C3H3O4, charge -1, SMILES O=C([O-])C(=O)CO
- glyoxylate (MNXM69; chebi:36655), C2HO3, charge -1, SMILES O=CC(=O)[O-]
- L-serine (MNXM737787; chebi:33384), C3H7NO3, charge 0, SMILES [NH3+][C@@H](CO)C(=O)[O-]

The same reaction in each source database:
- BiGG: Glycine + Hydroxypyruvate = L-Serine + Glyoxylate
- BiGG: Glycine + Hydroxypyruvate = Glyoxylate + L-Serine
- KEGG: L-Serine + Glyoxylate <=> Hydroxypyruvate + Glycine
- MetaCyc: L-serine + glyoxylate <=> 3-hydroxypyruvate + glycine
- MetaCyc: glycine + 3-hydroxypyruvate <=> glyoxylate + L-serine
- Rhea: glyoxylate + L-serine = 3-hydroxypyruvate + glycine
- SABIO-RK: L-Serine + Glyoxylate = Glycine + 3-Hydroxypyruvate
- ModelSEED: Glyoxalate + L-Serine = Glycine + Hydroxypyruvate

Names: Serine--glyoxylate aminotransferase; Serine-glyoxilate aminotransferase; L-serine:glyoxylate aminotransferase; SGAT; L-Serine:glyoxylate aminotransferase; R00588; serine-glyoxylate transaminase; SERINE-GLYOXYLATE-AMINOTRANSFERASE-RXN.m; SERINE-GLYOXYLATE-AMINOTRANSFERASE-RXN.x; rxn1533_p; serine--glyoxylate transaminase
EC numbers: 2.6.1.45 (serine--glyoxylate transaminase)
Source identifiers: BiGG SGAT, BiGG SPT_syn, KEGG R00588, MetaCyc SERINE--GLYOXYLATE-AMINOTRANSFERASE-RXN, MetaCyc SERINE-GLYOXYLATE-AMINOTRANSFERASE-RXN, Rhea 19125, SABIO-RK 987, ModelSEED rxn00424, ModelSEED rxn28985, ModelSEED rxn28986, ModelSEED rxn33134
MetaNetX MNXR104361
